Reaction: O2 + L-Ascorbate + Dopamine <-> H2O + L-Noradrenaline + Dehydroascorbate (SABIO-RK)

Bos taurus: dopamine beta-monooxygenase (EC 1.14.17.1), DBH (P15101). Source: Evidence that dioxygen and substrate activation are tightly coupled in dopamine beta-monooxygenase. Implications for the reactive oxygen species (PMID 12966104).
  - L-Ascorbate + O2 + Dopamine => Dehydroascorbate + H2O + L-Noradrenaline; tissue adrenal gland; concentration(Ascorbate) 0.01 M, kcat/Km(Dopamine) 1.56e+04 ± 900 M^-1 s^-1, concentration(Dopamine) 5e-05 to 0.01 M, concentration(O2) 0.000218 M
Gallus gallus: dopamine beta-monooxygenase (EC 1.14.17.1), Q9I9A1. Source: Purification and characterization of avian dopamine beta-hydroxylase (PMID 7326235).
  - O2 + Dopamine + L-Ascorbate => H2O + Dehydroascorbate + L-Noradrenaline; tissue adrenal gland; rate law Ping Pong Uni-Uni Bi-Uni; pH 5.5, 40 °C; concentration(L-Ascorbate) 0.012 to 0.035 M, Km(L-Ascorbate) 0.002 M, Ki(L-Ascorbate) 0.02 M, Km(Dopamine) 0.0002 M, concentration(Dopamine) 2.5e-05 to 0.0001 M
  - O2 + L-Ascorbate + Dopamine => L-Noradrenaline + Dehydroascorbate + H2O; tissue adrenal gland; rate law Competitive inhibition; pH 5.5, 40 °C; concentration(L-Noradrenaline) 0 to 0.04 M, concentration(L-Ascorbate) 0.0004 to 0.001 M, Ki(L-Noradrenaline) 0.0002 M
  - O2 + L-Ascorbate + Dopamine => H2O + L-Noradrenaline + Dehydroascorbate; tissue adrenal gland; rate law Noncompetitive inhibition; pH 5.5, 40 °C; concentration(Dopamine) 2e-05 to 0.0002 M, Ki(Dehydroascorbate) 0.025 M, concentration(Dehydroascorbate) 0 to 0.05 M